dnm2a (ZFIN:ZDB-GENE-050913-84)
GO-CAM causal activity model. Organism: Danio rerio.

Annotated activities:
- dnm2a acts causally upstream of or within muscle structure development [mutant phenotype: PMID 23418470]
- dnm2a acts causally upstream of or within chordate embryonic development [mutant phenotype: PMID 23418470]
- dnm2a acts causally upstream of or within somite development [mutant phenotype: PMID 26842864]
- dnm2a acts causally upstream of or within convergent extension [direct assay: PMID 17412835]